Ddhd1 (MGI:MGI:2150302)
Organism: Mus musculus
Type: Gene Ontology causal activity model

Annotated activities:
- Ddhd1 acts causally upstream of or within sperm mitochondrion organization [mutant phenotype: PMID 24599962]
- Ddhd1 acts causally upstream of or within positive regulation of mitochondrial fission [sequence orthology: GO_REF:0000008]